Reaction: feruloyl-CoA:putrescine feruloyltransferase
KEGG reaction R09257

Equation:
Feruloyl-CoA + Putrescine <=> CoA + Feruloylputrescine

Compounds:
  CoA (C00010, C21H36N7O16P3S)
  Putrescine (C00134, C4H12N2)
  Feruloyl-CoA (C00406, C31H44N7O19P3S)
  Feruloylputrescine (C10497, C14H20N2O3)

Substrate-product pairs:
  CoA / Feruloyl-CoA (RC00004)
  Putrescine / Feruloylputrescine (RC00096)

Pathways:
  Arginine and proline metabolism (map00330)
  Metabolic pathways (map01100)

Enzymes:
  (EC 2.3.1.-)

Orthologs:
  agmatine coumaroyltransferase (ACT, K14329): Arabidopsis AACT1
